Source: MiMeDB, the Microbial Metabolites Database

## Reactions (main precursor => main product)
Glucosamine 6-phosphate => N-Acetyl-D-Glucosamine 6-Phosphate; enzyme: Glucosamine 6-phosphate N-acetyltransferase; found in 1 microbe; source PathBank
gentamicin C => Hydrogen Ion; enzyme: Gentamicin 3-N-acetyltransferase; found in 1 microbe, among them Pseudomonas aeruginosa; source RHEA
Acetyl-CoA => CoA; enzyme: Arylamine N-acetyltransferase; found in 6 microbes, among them Mycolicibacterium smegmatis, Mycobacterium bovis, Escherichia coli, Mycobacterium tuberculosis, Salmonella enterica; source RHEA
Acetyl-CoA => CoA; enzyme: Arylamine N-acetyltransferase; found in 2 microbes, among them Escherichia coli, Salmonella enterica; source RHEA
Acetyl-CoA => Hydrogen Ion; enzyme: D-amino-acid N-acetyltransferase HPA3; found in 2 microbes, among them Saccharomyces cerevisiae; source RHEA
Acetyl-CoA => Hydrogen Ion; enzyme: Putative [ribosomal protein S5]-alanine N-acetyltransferase; found in 5 microbes, among them Bacillus subtilis, Escherichia coli, Shigella flexneri, Pseudomonas aeruginosa; source RHEA
Acetyl-CoA => Hydrogen Ion; enzyme: Putative [ribosomal protein S18]-alanine N-acetyltransferase; found in 8 microbes, among them Bacillus subtilis, Escherichia coli, Shigella flexneri, Haemophilus influenzae, Haemophilus ducreyi, Salmonella enterica; source RHEA
Acetyl-CoA => Hydrogen Ion; enzyme: N-acetyltransferase Eis; found in 65 microbes, among them Mycobacterium bovis, Escherichia coli, Salmonella enterica, Mycobacterium tuberculosis, Pseudomonas syringae, Aspergillus flavus, Aspergillus nidulans, Pneumocystis carinii, Pyricularia oryzae, Schizosaccharomyces pombe, Cryptococcus neoformans, Saccharomyces cerevisiae, Aspergillus oryzae, Fusarium graminearum, Ustilago maydis, Aspergillus fumigatus, Candida albicans, Debaryomyces hansenii, Yarrowia lipolytica, Kluyveromyces lactis, Candida glabrata, Eremothecium gossypii, Neurospora crassa; source RHEA
Acetyl-CoA => N-Acetyl-D-alanine; enzyme: D-amino-acid N-acetyltransferase HPA3; found in 2 microbes, among them Saccharomyces cerevisiae; source RHEA
D-Alanine => N-acetyl-D-glutamine; enzyme: D-amino-acid N-acetyltransferase HPA3; found in 2 microbes, among them Saccharomyces cerevisiae; source RHEA
D-Tryptophan => N-acetyl-D-tryptophan; enzyme: D-amino-acid N-acetyltransferase HPA3; found in 2 microbes, among them Saccharomyces cerevisiae; source RHEA
D-phenylalanine => N-acetyl-D-phenylalanine; enzyme: D-amino-acid N-acetyltransferase HPA3; found in 2 microbes; source RHEA
D-Tyrosine => N-Acetyl-D-tyrosine; enzyme: D-amino-acid N-acetyltransferase HPA3; found in 2 microbes, among them Saccharomyces cerevisiae; source RHEA
D-methionine => N-acetyl-D-methionine; enzyme: D-amino-acid N-acetyltransferase HPA3; found in 2 microbes, among them Saccharomyces cerevisiae; source RHEA
D-Valine => N-Acetyl-D-valine; enzyme: D-amino-acid N-acetyltransferase HPA3; found in 2 microbes, among them Saccharomyces cerevisiae; source RHEA
D-Leucine => N-Acetyl-D-leucine; enzyme: D-amino-acid N-acetyltransferase HPA3; found in 2 microbes, among them Saccharomyces cerevisiae; source RHEA
D-Proline => N-acetyl-D-proline; enzyme: D-amino-acid N-acetyltransferase HPA3; found in 2 microbes, among them Saccharomyces cerevisiae; source RHEA
D-Cysteine => N-Acetyl-D-cysteine; enzyme: D-amino-acid N-acetyltransferase HPA3; found in 2 microbes, among them Saccharomyces cerevisiae; source RHEA
D-Leucine => N-Acetyl-D-leucine; enzyme: D-amino-acid N-acetyltransferase HPA3; found in 1 microbe, among them Saccharomyces cerevisiae; source RHEA
D-methionine => N-acetyl-D-methionine; enzyme: D-amino-acid N-acetyltransferase HPA3; found in 1 microbe, among them Saccharomyces cerevisiae; source RHEA
D-phenylalanine => N-acetyl-D-phenylalanine; enzyme: D-amino-acid N-acetyltransferase HPA3; found in 1 microbe, among them Saccharomyces cerevisiae; source RHEA
D-Tryptophan => N-acetyl-D-tryptophan; enzyme: D-amino-acid N-acetyltransferase HPA3; found in 1 microbe, among them Saccharomyces cerevisiae; source RHEA

Reaction type: Acetylation